hsa-miR-431-5p
Homo sapiens, miRTarBase

Content: experimentally tested microRNA to target interactions; genes are those of the organism named

Repressed targets with strong evidence (3):
- DAB2IP (DAB2 interacting protein): Luciferase reporter assay, Western blotting (site UUGCUCCUCUCCAAGACA); PMID 31953039
- KREMEN1 (kringle containing transmembrane protein 1): Luciferase reporter assay; PMID 24167472
- SOX9 (SRY-box transcription factor 9): Luciferase reporter assay, Western blotting, qRT-PCR, Flow cytometry; PMID 34132375

Weak evidence from HITS-CLIP, PMID 19536157 (11):
SIGLEC8, TMEM184C, CKAP2L, GARIN1A, ZNF460, TMEM132E-DT, TRAT1, RAB11FIP4, UBE2W, C1orf52, ZNF182

Weak evidence from HITS-CLIP, PMID 21572407 (3):
- GPR155 (G protein-coupled receptor 155)
- THAP6 (THAP domain containing 6)
- NCBP2 (nuclear cap binding protein subunit 2)

Weak evidence from HITS-CLIP, PMID 23313552 (2):
- IER3IP1 (immediate early response 3 interacting protein 1)
- FYN (FYN proto-oncogene, Src family tyrosine kinase)

Weak evidence from HITS-CLIP, PMID 23824327 (37):
PSMB2 ZNF285 DCTN6 GDE1 THAP1 MTO1 GSR HARBI1 KIAA0319L PLEKHM3 PGPEP1 BIVM PYCR3 SLC16A1 HYCC2 ICOSLG ANKRD9 ZNF573 PPY ZNF440 AK1 EMCN FAM227A RTTN UBE2V2
KLHL7 RBBP4 PLSCR1 CDK4 SLC25A16 SNAP29 RTN2 GLIS3 FASTKD4 C1orf50 KCNJ13 CCDC142

Weak evidence from HITS-CLIP, PMID 24906430 (2):
DRC8, DBT

Weak evidence from HITS-CLIP, PMID 27418678 (27):
APOA1, CALCOCO2, CCP110, CRPPA, ELMOD1, EPB42, FAM9B, FFAR2, FOXP1, GFPT1, GP2, HSPA4L, LRRC40, MYO10, NFIB, NXPE3, PIGM, PTPN2, RND2, RNF149, SF3A1, SRCAP, TRIM38, YAE1, YIPF4,
YY1, ZNF281

Weak evidence from PAR-CLIP, HITS-CLIP, PMID 21572407 (1):
QNG1

Weak evidence from PAR-CLIP, PMID 20371350 (1):
- IRF2BP2 (interferon regulatory factor 2 binding protein 2)

Weak evidence from PAR-CLIP, PMID 21572407 (4):
FEM1A, PPIC, TBPL1, ZNF71

Weak evidence from PAR-CLIP, PMID 22012620 (4):
ALX1 TOMM70 SLC18A2 PRORP

Weak evidence from PAR-CLIP, PMID 22100165 (51):
PACS1, KIF1B, VOPP1, RPP14, GPHRA, CDKL2, IHH, TMC5, OR2C3, H2AJ, NHLH2, LUC7L3, ZBTB4, SLC35E2A, FGD4, KLHL20, SMIM10, ZNF652, DSEL, ADRB1, HHLA2, SRRM4, RMND5A, BMPR1A, ZMYM2,
CLCN6, SESN3, GNAI3, RREB1, ZNF704, MED21, SLC25A43, SEMA4F, UBN2, ZNF25, IL7, SMURF2, DR1, BRMS1L, ACSL6, RBM3, IKBIP, SDC3, GPHRB, SYNJ2BP, CANX, PROX2, PCDHA6, TENT5A, KLF9,
ZBED3

Weak evidence from PAR-CLIP, PMID 22291592 (2):
CD300LB JRKL

Weak evidence from PAR-CLIP, PMID 23446348 (1):
- MAVS (mitochondrial antiviral signaling protein)

Weak evidence from PAR-CLIP, PMID 23592263 (2):
BLCAP PITPNA

Weak evidence from PAR-CLIP, PMID 24398324 (1):
- ZNF485 (zinc finger protein 485)

Weak evidence from PAR-CLIP, PMID 27292025 (6):
MRPS23, INIP, TFDP2, CARD8, WDR17, DNAJB4

Weak evidence from qRT-PCR, PMID 24584142 (1):
- SOCS6 (suppressor of cytokine signaling 6)
